losartan carboxylic acid
Canis lupus familiaris, Comparative Toxicogenomics Database, MeSH C066026

Losartan carboxylic acid results in increased expression of protein:
- REN (PMID 10483973)
